Regulon: CcpB regulon
Species: Lactobacillus casei ATCC 334
Database: RegPrecise 3
Biological process: unknown
Regulator family: LacI
Regulator locus tag: LSEI_2269
Regulog: CcpB - Lactobacillaceae
Regulator type: Transcription factor
Size: 2 genes in 1 operons
Method: comparative genomics reconstruction; positions are relative to the first gene's start codon

Regulated operons:
Operon ywbB-ccpB
  Site: CTGAAACGCGTTACAG at -259 (score 6)
  ywbB (LSEI_2268): Predicted sugar phosphate hydrolase, HAD superfamily
  ccpB (LSEI_2269): Sugar utilization transcriptional regulator CcpB, LacI family
